Caption: Position and involvement of GSH in the signaling web in plants. GSH has been known to participate in biotic stress tolerance by NPR1-dependent SA-mediated pathway. Only those signal transduction components relevant to this review has been shown. Continuous lines: established signaling pathways; broken lines: proposed signaling pathway.
Paper: Glutathione as a signaling molecule. Srijani Ghanta, et al. Plant Signal Behav. 2011 Jun;6(6):783-788. PMC3218473, F1
Pathway figure: Position and involvement of GSH in the signaling web in plants
